Reaction: octadecanoyl-CoA + 1-Palmitoyl-2-lysophosphatidylglycerol = CoA + 1-hexadecanoyl-2-octadecanoyl-sn-glycero-3-phospho-(1'-sn-glycerol)
Not balanced or not checked.
Compounds:
- octadecanoyl-CoA (MNXM1104352; chebi:57394), C39H66N7O17P3S, charge -4, SMILES CCCCCCCCCCCCCCCCCC(=O)SCCNC(=O)CCNC(=O)[C@H](O)C(C)(C)COP(=O)([O-])OP(=O)([O-])OC[C@H]1O[C@@H](N2C=NC3=C2N=CN=C3N)[C@H](O)[C@@H]1OP(=O)([O-])[O-]
- 1-Palmitoyl-2-lysophosphatidylglycerol (MNXM1137362; sabiorkM:31791)
- CoA (MNXM727276; chebi:57287), C21H32N7O16P3S, charge -4, SMILES CC(C)(COP(=O)([O-])OP(=O)([O-])OC[C@H]1O[C@@H](N2C=NC3=C2N=CN=C3N)[C@H](O)[C@@H]1OP(=O)([O-])[O-])[C@@H](O)C(=O)NCCC(=O)NCCS
- 1-hexadecanoyl-2-octadecanoyl-sn-glycero-3-phospho-(1'-sn-glycerol) (MNXM73660; chebi:72839), C40H78O10P, charge -1, SMILES CCCCCCCCCCCCCCCCCC(=O)O[C@H](COC(=O)CCCCCCCCCCCCCCC)COP(=O)([O-])OC[C@@H](O)CO

The same reaction in each source database:
- SABIO-RK: Stearoyl-CoA + 1-Palmitoyl-2-lysophosphatidylglycerol = Coenzyme A + 1-Palmitoyl-2-stearoyl phosphatidylglycerol

Names: 1-acylglycerol-3-phosphate O-acyltransferase
EC numbers: 2.3.1.51 (1-acylglycerol-3-phosphate O-acyltransferase)
Source identifiers: SABIO-RK 15639
MetaNetX MNXR195045
